Organism: Homo sapiens (Human)

Sub-pathway: pyruvate from L-alanine
Step 1 of 1: Alanine aminotransferase 1, gene GPT, UniProt P24298, EC 2.6.1.2
  L-alanine + 2-oxoglutarate = pyruvate + L-glutamate [RHEA:19453] PMID:11863375
  Cofactors: pyridoxal 5'-phosphate
  Location: Cytoplasm
  Function: Pyridoxal enzyme tha catalyzes the reversible transamination between alanine and 2-oxoglutarate to form pyruvate and glutamate (PubMed:11863375). By mediating the conversion of these four major intermediate metabolites, plays an important role in gluconeogenesis and amino acid metabolism (PubMed:11863375).
  Evidence for the pathway: experimental (PMID:11863375)
Step 1 of 1: Alanine aminotransferase 2, gene GPT2, UniProt Q8TD30, EC 2.6.1.2
  L-alanine + 2-oxoglutarate = pyruvate + L-glutamate [RHEA:19453] PMID:11863375, PMID:25758935
  Cofactors: pyridoxal 5'-phosphate
  Function: Catalyzes the reversible transamination between alanine and 2-oxoglutarate to form pyruvate and glutamate.
  Evidence for the pathway: experimental (PMID:11863375)

Pathway: L-alanine degradation via transaminase pathway (amino-acid degradation) in Homo sapiens (Human).
